Organism: Mus musculus
Assembly: Heterodimer

Components:
Slbp (Histone RNA hairpin-binding protein, UniProt P97440)
Mif4gd (MIF4G domain-containing protein, UniProt Q3UBZ5)

Evidence: biological system reconstruction evidence based on orthology evidence used in manual assertion (ECO:0005544)
References: PMID 23804756, PMID 29212286, PMID 18927579, PMID 24617759

Complex: SLBP-SLIP1 complex
Complex Portal accession: CPX-1312
Also called: SLBP-MIF4GD complex

As part of the histone translation initiation machinery SLBP-SLIP1 complex binds the 3-prime-stem-loop structure of histone mRNA (hmRNA), facilitates its translation initiation and may also be involved in its processing and nuclear export. Remodels the mRNA ribonucleoprotein complexes (RNPs) from nuclear to cytoplasmic specificity. Mif4gd subunit interacts with Eif4g1 (Q6NZJ6) and Eif4g2 (Q62448), components of eIF4F complex, the cytoplasmic cap-binding complex that binds the 5-prime histone mRNA cap. Eif4g1/2 binding facilitates the circularisation of hmRNA that is required for its translation. Acts exclusively during G1/S transition when histones are in greatest demand. Both the complex and hmRNA are degraded at the end of S phase when Thr-61 and Thr-62 of Slbp are phosphorylated. Translation of histones during other cell phases cause defects and can be toxic to the cell.

Properties: Slbp is probably bound to the stem-loop structure of histone mRNA (hmRNA) throughout its life cycle (via its RNA-binding domain (RBD), IPR029344). hmRNA binding requires Slbp phosphorylation, specifically on Thr-171, but maybe other sites, too. It is not clear if Mif4gd already binds Slip1 during pre-mRNA processing or only once the mRNA is exported into the cytoplasm. Slbp binds Mif4gd via its translation activation region. Mif4gd is essential for translation initiation and dissociates from Slbp before mRNA degradation commences. The active complex is probably a dimer as SLBP phosphorylation is incompatible with its dimerisation in the heterotetramer. Inactive, unphosphorylated heterotetamers have been observed but are contrary to the hypothesis of sequential binding of Slbp followed by Mif4gd on hmRNA. Additionally, Mif4gd dimers have been observed and may be required for the mRNA circularisation by binding SLBP and Eif4g1/2 simultaneously via its respective SMB domains.

Gene Ontology: histone pre-mRNA stem-loop binding (GO:0071207); histone mRNA stem-loop binding complex (GO:0062073); cap-dependent translational initiation (GO:0002191); cytoplasm (GO:0005737)